# TPP regulon

Organism: Corynebacterium amycolatum SK46
Source: RegPrecise 3
Regulator type: RNA regulatory element
Size: 5 genes in 2 operons
Method: comparative genomics reconstruction; positions are relative to the first gene's start codon

Regulated operons:
Operon thiO-thiS-thiG-thiF
  Element: TACCACGTTCCGCGG... at -116 (score 57.6)
  thiO (CORAM0001_1432): Glycine oxidase ThiO (EC 1.4.3.19)
  thiS (CORAM0001_1431): Sulfur carrier protein ThiS
  thiG (CORAM0001_1430): Thiazole synthase
  thiF (CORAM0001_1429): Sulfur carrier protein adenylyltransferase ThiF
Operon thiC
  Element: ATTACAAAACCACGG... at -121 (score 51)
  thiC (CORAM0001_0557): Phosphomethylpyrimidine synthase

Biological process: Thiamine biosynthesis
Effector: Thiamine pyrophosphate
Regulator family: RF00059
Regulog: TPP - Corynebacteriaceae
